C1y-C8x:O2x-*:C1y+C8y-C8x+C8y; C1y-C8x:O2x-*:C1y+C8y-C8x+C8y
KEGG reaction class RC01444 (atom-type changes at the reaction centre, the different atoms and the matched atoms)

Substrate-product pairs:
Benzo[a]pyrene / Benzo[a]pyrene-4,5-oxide
Benzo[a]pyrene / Benzo[a]pyrene-11,12-epoxide
Phenanthrene / Phenanthrene-9,10-oxide
Pyrene / Pyrene-4,5-oxide
9-Hydroxybenzo[a]pyrene / 9-Hydroxybenzo[a]pyrene-4,5-oxide
7,12-Dimethylbenz[a]anthracene / 7,12-Dimethylbenz[a]anthracene 5,6-oxide

Reactions:
Phenanthrene + Oxygen + NADH + H+ <=> Phenanthrene-9,10-oxide + H2O + NAD+ (R05653)
Benzo[a]pyrene + NADPH + Oxygen + H+ <=> Benzo[a]pyrene-4,5-oxide + NADP+ + H2O (R07081)
9-Hydroxybenzo[a]pyrene + NADPH + Oxygen + H+ <=> 9-Hydroxybenzo[a]pyrene-4,5-oxide + NADP+ + H2O (R07087)
Pyrene + Oxygen <=> Pyrene-4,5-oxide + H2O (R09167)
Benzo[a]pyrene + Oxygen <=> Benzo[a]pyrene-11,12-epoxide (R09210)
7,12-Dimethylbenz[a]anthracene + Oxygen + NADPH + H+ <=> 7,12-Dimethylbenz[a]anthracene 5,6-oxide + H2O + NADP+ (R09442)

Pathways:
Polycyclic aromatic hydrocarbon degradation (rn00624)
Metabolism of xenobiotics by cytochrome P450 (rn00980)
Microbial metabolism in diverse environments (rn01120)

Orthologs:
cytochrome P450 family 1 subfamily A1 [EC:1.14.14.1] (K07408)
cytochrome P450 family 1 subfamily B1 [EC:1.14.14.1] (K07410)
cytochrome P450 family 3 subfamily A4 [EC:1.14.13.32 1.14.14.55 1.14.14.56 1.14.14.57 1.14.14.73 1.14.14.-] (K17689)
cytochrome P450 family 2 subfamily C9 [EC:1.14.14.51 1.14.14.52 1.14.14.53 1.14.14.-] (K17719)
